Relations of Homo sapiens ARHGAP31 in Comparative Toxicogenomics Database, through Pathway Commons
This database curates links between chemicals and genes. Its gene-to-gene pairs are inferred by rule, often only because both genes are linked to the same chemical, so the cited papers may not show a direct effect.

ARHGAP31 has its expression controlled by TGFB1 [PMID 30165855].
ARHGAP31 has its state changed by AQP7 [PMID 11972053, 32406909]; AQP9 [PMID 11972053, 19341753, 32406909]; AS3MT [PMID 28537708, 32406909]; CTSL [PMID 23968587, 32406909]; GSTO1 [PMID 16930657, 32406909]; PNP [PMID 12928150, 19248796, 32406909]; SLCO1B1 [PMID 16479312, 32406909].
ARHGAP31 is affected by 17beta-estradiol [PMID 30165855, 31614463]; Arsenic [PMID 25304211]; BKM120 [PMID 36139627]; FR900359 [PMID 37730182]; S-(1,2-dichlorovinyl)-L-cysteine [PMID 35811015]; aflatoxin B1 [PMID 32234424]; aristolochic acid A [PMID 33212167]; arsenite(3-) [PMID 32406909]; benzo[a]pyrene [PMID 32234424, 32417428]; benzo[e]pyrene [PMID 30157460]; bis(2-ethylhexyl) phthalate [PMID 31163220]; cisplatin [PMID 27392435]; doxorubicin [PMID 29803840]; lead(0) [PMID 19921347]; lipopolysaccharide [PMID 35811015]; methapyrilene [PMID 30157460]; panobinostat [PMID 26733615]; potassium chromate [PMID 22714537]; sotorasib [PMID 36139627]; trametinib [PMID 36139627].
ARHGAP31 is in a complex with G3BP1.